Phylloquinone biosynthesis in Synechococcus elongatus (strain ATCC 33912 / PCC 7942 / FACHB-805) (Anacystis nidulans R2)

Class: Cofactor biosynthesis

Member: 1,4-dihydroxy-2-naphthoyl-CoA hydrolase, gene Synpcc7942_1744, UniProt Q31ME5, EC 3.1.2.28
  1,4-dihydroxy-2-naphthoyl-CoA + H2O = 1,4-dihydroxy-2-naphthoate + CoA + H(+) [RHEA:26309]
  Evidence for the pathway: by sequence model
Member: 2-succinyl-5-enolpyruvyl-6-hydroxy-3-cyclohexene-1-carboxylate synthase, gene menD (Synpcc7942_1435), UniProt Q31NA4, EC 2.2.1.9
  isochorismate + 2-oxoglutarate + H(+) = 5-enolpyruvoyl-6-hydroxy-2-succinyl-cyclohex-3-ene-1-carboxylate + CO2 [RHEA:25593]
  Cofactors: Mg(2+), Mn(2+), thiamine diphosphate
  Evidence for the pathway: by sequence model
Member: 2-phytyl-1,4-naphtoquinone methyltransferase, gene menG (Synpcc7942_1099), UniProt Q31P90, EC 2.1.1.329
  demethylphylloquinol + S-adenosyl-L-methionine = phylloquinol + S-adenosyl-L-homocysteine + H(+) [RHEA:40551]
  Function: Methyltransferase required for the conversion of 2-phytyl-1,4-beta-naphthoquinol to phylloquinol.
  Evidence for the pathway: by sequence model
